4,4-dimethyl-14alpha-hydroxymethyl-5alpha-cholesta-8-en-3beta-ol (cpd25356) in ModelSEED biochemistry

formula C30H52O2, charge 0, mass 444.0; SMILES CC(C)CCC[C@@H](C)[C@H]1CC[C@@]2(CO)C3=C(CC[C@]12C)[C@@]1(C)CC[C@H](O)C(C)(C)[C@@H]1CC3; InChIKey SJPDNXKPBQHPMZ-PUXRVUTHSA-N

MetaCyc CPD-8607

Formed in:
- NADPH + O2 + H+ + 24,25-Dihydrolanosterol => H2O + NADP + 4,4-dimethyl-14alpha-hydroxymethyl-5alpha-cholesta-8-en-3beta-ol (rxn26782, EC 1.14.13.70)
- O2 + 24,25-Dihydrolanosterol + Reduced flavin <=> H2O + H+ + Flavin + 4,4-dimethyl-14alpha-hydroxymethyl-5alpha-cholesta-8-en-3beta-ol (rxn45987)
Consumed in:
- NADPH + O2 + H+ + 4,4-dimethyl-14alpha-hydroxymethyl-5alpha-cholesta-8-en-3beta-ol => 2 H2O + NADP + 4,4-dimethyl-14alpha-formyl-5alpha-cholesta-8-en-3beta-ol (rxn26784, EC 1.14.13.70)
- O2 + Reduced flavin + 4,4-dimethyl-14alpha-hydroxymethyl-5alpha-cholesta-8-en-3beta-ol <=> 2 H2O + H+ + Flavin + 4,4-dimethyl-14alpha-formyl-5alpha-cholesta-8-en-3beta-ol (rxn43647)